Organism: Pseudomonas aeruginosa PAO1
Location: Cytoplasmic
General function: DNA metabolic process, DNA recombination, cell cycle, chromosome segregation, DNA integration, cell division
Specific function: DNA binding

Protein: integrase/recombinase XerD (xerD, PA3738)